# Beta-1,4-galactosyltransferase 7 (gene B4GALT7, UniProt Q9UBV7, HMDBP02959, locus 5q35.2-q35.3); also called Beta-1,4-GalTase 7, Beta4Gal-T7, Proteoglycan UDP-galactose:beta-xylose beta1,4-galactosyltransferase I, UDP-Gal:beta-GlcNAc beta-1,4-galactosyltransferase 7, UDP-galactose:beta-N-acetylglucosamine beta-1,4-galactosyltransferase 7, UDP-galactose:beta-xylose beta-1,4-galactosyltransferase, XGPT, XGalT-1, Xylosylprotein 4-beta-galactosyltransferase, Xylosylprotein beta-1,4-galactosyltransferase, b4Gal-T7

Organism: Homo sapiens
EC: 2.4.1.-, 2.4.1.133
Location: Single-pass type II membrane protein; Golgi apparatus; Golgi stack membrane
General function: Involved in transferase activity, transferring glycosyl groups
Specific function: Required for the biosynthesis of the tetrasaccharide linkage region of proteoglycans, especially for small proteoglycans in skin fibroblasts.
Domains: Galactosyl_T_2 (PF02709)

## Reactions
Uridine diphosphategalactose + O-beta-D-xylosyl-[protein] = Uridine 5'-diphosphate + 4-beta-D-galactosyl-O-beta-D-xylosyl-[protein] (experimental data)
UDP-D-galactose+ = UDP+ (experimental data; R05926)

## Associated metabolites
Manganese; Uridine diphosphategalactose; Uridine 5'-diphosphate

## Pathways
Glycosaminoglycan biosynthesis - chondroitin sulfate / dermatan sulfate (map00532); Glycosaminoglycan biosynthesis - heparan sulfate / heparin (map00534); protein glycosylation

## Gene Ontology
Biological process: extracellular fibril organization; glycosaminoglycan biosynthetic process; protein glycosylation; negative regulation of fibroblast proliferation; cellular protein modification process; carbohydrate metabolic process; chondroitin sulfate metabolic process
Cellular component: Golgi cisterna membrane; Golgi membrane; integral to membrane
Function: transferase activity; transferase activity, transferring glycosyl groups; catalytic activity
Molecular function: metal ion binding; xylosylprotein 4-beta-galactosyltransferase activity
Process: carbohydrate metabolic process; primary metabolic process; metabolic process

## References
PMID 14702039, PMID 15489334, PMID 12975309, PMID 10580128, PMID 10473568, PMID 10438455, PMID 10506123